Reaction: diphosphate (MNXM11) + viridiflorene (MNXM5331) = (2E,6E)-farnesyl diphosphate (MNXM1363833)
Mass and charge balanced.
Compounds:
- diphosphate (MNXM11; chebi:33019), HO7P2, charge -3, SMILES [H]OP(=O)([O-])OP(=O)([O-])[O-]
- viridiflorene (MNXM5331; chebi:63444), C15H24, charge 0, SMILES CC1=C2CC[C@@H](C)[C@H]2[C@H]2[C@@H](CC1)C2(C)C
- (2E,6E)-farnesyl diphosphate (MNXM1363833; chebi:175763), C15H25O7P2, charge -3, SMILES CC(C)=CCC/C(C)=C/CC/C(C)=C/COP(=O)([O-])OP(=O)([O-])[O-]

The same reaction in each source database:
- KEGG: trans,trans-Farnesyl diphosphate <=> Viridiflorene + Diphosphate
- MetaCyc: (2E,6E)-farnesyl diphosphate => viridiflorene + diphosphate
- Rhea: (2E,6E)-farnesyl diphosphate = viridiflorene + diphosphate
- ModelSEED: Farnesyldiphosphate = PPi + H+ + Viridiflorene

Names: (2E,6E)-farnesyl-diphosphate diphosphate-lyase (viridiflorene-forming); R09888; TPS31; viridiflorene synthase
EC numbers: 4.2.3.88 (viridiflorene synthase)
Source identifiers: KEGG R09888, MetaCyc RXN-12823, Rhea 31811, ModelSEED rxn16726
MetaNetX MNXR113286
